NAD(+) biosynthesis in Yersinia enterocolitica serotype O:8 / biotype 1B (strain NCTC 13174 / 8081)

Class: Cofactor biosynthesis

Sub-pathway: nicotinate D-ribonucleotide from nicotinate
Step 1 of 1: Nicotinate phosphoribosyltransferase, gene pncB (YE1565), UniProt A1JMP2, EC 6.3.4.21
  5-phospho-alpha-D-ribose 1-diphosphate + nicotinate + ATP + H2O = nicotinate beta-D-ribonucleotide + ADP + phosphate + diphosphate [RHEA:36163]
  Evidence for the pathway: by sequence model

Sub-pathway: deamido-NAD(+) from nicotinate D-ribonucleotide
Step 1 of 1: Probable nicotinate-nucleotide adenylyltransferase, gene nadD (YE2999), UniProt A1JPW3, EC 2.7.7.18
  nicotinate beta-D-ribonucleotide + ATP + H(+) = deamido-NAD(+) + diphosphate [RHEA:22860]
  Evidence for the pathway: by sequence model

Sub-pathway: quinolinate from iminoaspartate
Step 1 of 1: Quinolinate synthase, gene nadA (YE2928), UniProt A1JRP2, EC 2.5.1.72
  iminosuccinate + dihydroxyacetone phosphate => quinolinate + phosphate + 2 H2O + H(+) [RHEA:25888]
  Cofactors: [4Fe-4S] cluster
  Location: Cytoplasm
  Evidence for the pathway: by sequence model
